Caption: Pathways for L-Tyrosine and L-Phenylalanine biosynthesis in E. coli and plants. (a) shows the pathway for both amino acids from the intermediate chorismate in E. coli. Abbreviations in the diagram include PheA (chorismate mutase/prephenate dehydratase), TyrA (chorismate mutase, prephenate dehydrogenase), and TyrB (tyrosine aminotransferase). (b) depicts the plant pathway for the synthesis of the amino acids from the common intermediate L-Arogenate.
Paper: Identification and Partial Characterization of an L-Tyrosine Aminotransferase (TAT) from Arabidopsis thaliana . Pranav R. Prabhu, et al. Biochem Res Int. 2010;2010:549572. PMC3005984, F1
Pathway figure: Pathways for L-Tyrosine and L-Phenylalanine biosynthesis in E
